Defective CYP24A1 causes HCAI

Organism: Homo sapiens
Source: Reactome R-HSA-5579010

Parent pathway: Metabolic disorders of biological oxidation enzymes

Catabolic inactivation of the active, hormonal form of vitamin D3 (calcitriol, CALTOL, 1,25-dihydroxyvitamin D3) is initially carried out by 24-hydroxylation, mediated by 1,25-dihydroxyvitamin D3 24-hydroxylase (CYP24A1). The product formed is eventually transformed to calcitroic acid, the major water-soluble metabolite that can be excreted in bile. Defects in CYP24A1 can cause hypercalcemia infantile (HCAI; MIM:143880), a disorder characterised by abnormally high level of calcium in the blood, failure to thrive, vomiting, dehydration, and nephrocalcinosis (Schlingmann et al. 2011).
References, PMID: 21675912

Steps:

Step 1. Defective CYP24A1 does not 24-hydroxylate CALTOL
Catabolic inactivation of the active, hormonal form of vitamin D3 (calcitriol, CALTOL, 1,25-dihydroxyvitamin D3) is initially carried out by 24-hydroxylation, mediated by 1,25-dihydroxyvitamin D3 24-hydroxylase (CYP24A1). The product formed is eventually transformed to calcitroic acid, the major water-soluble metabolite that can be excreted in bile. Defects in CYP24A1 can cause hypercalcemia infantile (HCAI; MIM:143880), a disorder characterised by abnormally high level of calcium in the blood, failure to thrive, vomiting, dehydration, and nephrocalcinosis. CYP24A1 mutations causing HCAI include C477Lfs*14, E143del, E151*, R159Q, R396W and E322K (Schlingmann et al. 2011).
Failed reaction: it does not take place, and no products form. Normal inputs: CTL + NADPH + O2 + H+
Compartment: mitochondrial matrix
Defective catalyst: CYP24A1 mutants [mitochondrial inner membrane], lacking its normal 1-alpha,25-dihydroxyvitamin D3 24-hydroxylase activity
Where:
  CTL = calcitriol
  CYP24A1 mutants = any of CYP24A1 C477Lfs*14, CYP24A1 E143del, CYP24A1 E151*, CYP24A1 E322K, CYP24A1 R159Q, CYP24A1 R396W
  CYP24A1 C477Lfs*14: with Replacement of residues 477 to 489 by LDCPQIRHPGHRQ
  CYP24A1 E143del: with Deletion of residues 143 to 143
References, PMID: 21675912

Members (1): CYP24A1